decamethrin (part 5 of 5)
Rattus norvegicus, Comparative Toxicogenomics Database, MeSH C017180

- Sitagliptin Phosphate inhibits the reaction [[decamethrin affects glutathione biosynthetic process] which results in decreased abundance of Glutathione], in Kidney (PMID 31454128)
- Curcumin inhibits the reaction [decamethrin results in decreased glutathione peroxidase activity], in Kidney (PMID 31454128)
- [cypermethrin co-treated with decamethrin co-treated with fenvalerate co-treated with cyhalothrin co-treated with Allethrins] affects glutathione peroxidase activity, in Prostate (PMID 35678313)
- [cypermethrin co-treated with decamethrin co-treated with fenvalerate co-treated with cyhalothrin co-treated with Allethrins] results in increased glutathione peroxidase activity, in Lung (PMID 33396045, 35678313)
- [cypermethrin co-treated with decamethrin co-treated with fenvalerate co-treated with cyhalothrin co-treated with Allethrins] results in increased glutathione peroxidase activity, in Kidney (PMID 33396045, 35678313)
- [cypermethrin co-treated with decamethrin co-treated with fenvalerate co-treated with cyhalothrin co-treated with Allethrins] results in increased glutathione peroxidase activity, in Testis (PMID 35678313)
- [cypermethrin co-treated with decamethrin co-treated with fenvalerate co-treated with cyhalothrin co-treated with Allethrins] results in increased glutathione peroxidase activity, in Liver (PMID 35678313)
- decamethrin results in decreased glutathione peroxidase activity, in Kidney (PMID 31454128)
- decamethrin results in increased glutathione peroxidase activity, in Plasma (PMID 30884102)
- decamethrin results in increased glutathione peroxidase activity, in Liver (PMID 30884102)
- decamethrin results in increased glutathione peroxidase activity, in Kidney (PMID 30884102)
- [Sitagliptin Phosphate co-treated with Curcumin] inhibits the reaction [decamethrin results in decreased glutathione peroxidase activity], in Kidney (PMID 31454128)
- Sitagliptin Phosphate inhibits the reaction [decamethrin results in decreased glutathione peroxidase activity], in Kidney (PMID 31454128)
- [cypermethrin co-treated with decamethrin co-treated with fenvalerate co-treated with cyhalothrin co-treated with Allethrins] affects glutathione transferase activity, in Testis (PMID 33396045)
- [cypermethrin co-treated with decamethrin co-treated with fenvalerate co-treated with cyhalothrin co-treated with Allethrins] affects glutathione transferase activity, in Prostate (PMID 33396045)
- [cypermethrin co-treated with decamethrin co-treated with fenvalerate co-treated with cyhalothrin co-treated with Allethrins] results in increased glutathione transferase activity, in Epididymis (PMID 33396045)
- [cypermethrin co-treated with decamethrin co-treated with fenvalerate co-treated with cyhalothrin co-treated with Allethrins] results in increased glutathione transferase activity, in Liver (PMID 33396045)
- decamethrin results in increased glutathione transferase activity, in Plasma (PMID 30884102)
- decamethrin results in increased glutathione transferase activity, in Liver (PMID 30884102)
- decamethrin results in increased glutathione transferase activity, in Kidney (PMID 30884102)
- [cypermethrin co-treated with decamethrin co-treated with fenvalerate co-treated with cyhalothrin co-treated with Allethrins] affects lactate dehydrogenase activity, in Serum (PMID 35678313)
- [cypermethrin co-treated with decamethrin co-treated with fenvalerate co-treated with cyhalothrin co-treated with Allethrins] affects L-aspartate:2-oxoglutarate aminotransferase activity, in Serum (PMID 35678313)
- [cypermethrin co-treated with decamethrin co-treated with fenvalerate co-treated with cyhalothrin co-treated with Allethrins] results in increased L-aspartate:2-oxoglutarate aminotransferase activity, in Serum (PMID 33396045)
- decamethrin results in decreased learning, in Hippocampus (PMID 25359175)
- decamethrin results in decreased learning or memory (PMID 30850843)
- decamethrin results in increased leukocyte migration involved in inflammatory response, in Kidney (PMID 28595958)
- decamethrin results in increased leukocyte migration involved in inflammatory response, in Heart (PMID 25798648)
- Glutamine inhibits the reaction [decamethrin results in increased leukocyte migration involved in inflammatory response], in Heart (PMID 25798648)
- oleuropein inhibits the reaction [decamethrin results in increased leukocyte migration involved in inflammatory response], in Kidney (PMID 28595958)
- Plant Extracts inhibits the reaction [decamethrin results in increased leukocyte migration involved in inflammatory response], in Kidney (PMID 28595958)
- Curcumin inhibits the reaction [[decamethrin results in increased lipid catabolic process] which results in increased abundance of Malondialdehyde], in Kidney (PMID 31454128)
- [cypermethrin co-treated with decamethrin co-treated with fenvalerate co-treated with cyhalothrin co-treated with Allethrins] affects lipid catabolic process, in Epididymis (PMID 33396045)
- [cypermethrin co-treated with decamethrin co-treated with fenvalerate co-treated with cyhalothrin co-treated with Allethrins] affects lipid catabolic process, in Prostate (PMID 33396045, 35678313)
- [cypermethrin co-treated with decamethrin co-treated with fenvalerate co-treated with cyhalothrin co-treated with Allethrins] affects lipid catabolic process, in Testis (PMID 35678313)
- [cypermethrin co-treated with decamethrin co-treated with fenvalerate co-treated with cyhalothrin co-treated with Allethrins] affects lipid catabolic process, in Liver (PMID 35678313)
- [cypermethrin co-treated with decamethrin co-treated with fenvalerate co-treated with cyhalothrin co-treated with Allethrins] affects lipid catabolic process, in Lung (PMID 35678313)
- [cypermethrin co-treated with decamethrin co-treated with fenvalerate co-treated with cyhalothrin co-treated with Allethrins] affects lipid catabolic process, in Kidney (PMID 35678313)
- [[cypermethrin co-treated with decamethrin co-treated with fenvalerate co-treated with cyhalothrin co-treated with Allethrins] affects lipid catabolic process] which results in increased abundance of Malondialdehyde, in Epididymis (PMID 33396045)
- [[cypermethrin co-treated with decamethrin co-treated with fenvalerate co-treated with cyhalothrin co-treated with Allethrins] affects lipid catabolic process] which results in increased abundance of Malondialdehyde, in Prostate (PMID 33396045, 35678313)
- [[cypermethrin co-treated with decamethrin co-treated with fenvalerate co-treated with cyhalothrin co-treated with Allethrins] affects lipid catabolic process] which results in increased abundance of Malondialdehyde, in Testis (PMID 35678313)
- [[cypermethrin co-treated with decamethrin co-treated with fenvalerate co-treated with cyhalothrin co-treated with Allethrins] affects lipid catabolic process] which results in increased abundance of Malondialdehyde, in Liver (PMID 35678313)
- [[cypermethrin co-treated with decamethrin co-treated with fenvalerate co-treated with cyhalothrin co-treated with Allethrins] affects lipid catabolic process] which results in increased abundance of Malondialdehyde, in Lung (PMID 35678313)
- [[cypermethrin co-treated with decamethrin co-treated with fenvalerate co-treated with cyhalothrin co-treated with Allethrins] affects lipid catabolic process] which results in increased abundance of Malondialdehyde, in Kidney (PMID 35678313)
- decamethrin results in increased lipid catabolic process, in Brain (PMID 25439240)
- decamethrin results in increased lipid catabolic process, in Liver (PMID 28595958)
- decamethrin results in increased lipid catabolic process, in Kidney (PMID 28595958, 31454128)
- [decamethrin results in increased lipid catabolic process] which results in increased abundance of Malondialdehyde, in Kidney (PMID 31454128)
- oleuropein inhibits the reaction [decamethrin results in increased lipid catabolic process], in Liver (PMID 28595958)
- oleuropein inhibits the reaction [decamethrin results in increased lipid catabolic process], in Kidney (PMID 28595958)
- Plant Extracts inhibits the reaction [decamethrin results in increased lipid catabolic process], in Liver (PMID 28595958)
- Plant Extracts inhibits the reaction [decamethrin results in increased lipid catabolic process], in Kidney (PMID 28595958)
- [Sitagliptin Phosphate co-treated with Curcumin] inhibits the reaction [[decamethrin results in increased lipid catabolic process] which results in increased abundance of Malondialdehyde], in Kidney (PMID 31454128)
- Sitagliptin Phosphate inhibits the reaction [[decamethrin results in increased lipid catabolic process] which results in increased abundance of Malondialdehyde], in Kidney (PMID 31454128)
- Vitamin E inhibits the reaction [decamethrin results in increased lipid catabolic process], in Brain (PMID 25439240)
- decamethrin results in increased lipid oxidation, in Brain (PMID 26013673)
- [decamethrin results in increased lipid oxidation] which results in increased abundance of Malondialdehyde, in Brain (PMID 26013673)
- Tea inhibits the reaction [decamethrin results in increased lipid oxidation], in Brain (PMID 26013673)
- Tea inhibits the reaction [[decamethrin results in increased lipid oxidation] which results in increased abundance of Malondialdehyde], in Brain (PMID 26013673)
- decamethrin results in increased long-term synaptic potentiation, in CA1 Region, Hippocampal (PMID 30850843)
- decamethrin results in increased negative regulation of catalase activity, in Liver (PMID 39971138)
- afzelechin inhibits the reaction [decamethrin results in increased negative regulation of glutathione biosynthetic process], in Liver (PMID 39971138)
- cinnamon oil, bark inhibits the reaction [decamethrin results in increased negative regulation of glutathione biosynthetic process], in Brain (PMID 33385678)
- decamethrin results in increased negative regulation of glutathione biosynthetic process, in Brain (PMID 33385678)
- decamethrin results in increased negative regulation of glutathione biosynthetic process, in Liver (PMID 39971138)
- afzelechin inhibits the reaction [decamethrin results in increased negative regulation of superoxide dismutase activity], in Liver (PMID 39971138)
- decamethrin results in increased negative regulation of superoxide dismutase activity, in Liver (PMID 39971138)
- BDNF protein promotes the reaction [decamethrin results in increased neuron projection extension], in Cerebral Cortex, Neurons, Cells, Cultured (PMID 28943602)
- decamethrin results in increased neuron projection extension, in Cerebral Cortex, Neurons, Cells, Cultured (PMID 28943602)
- Sirolimus inhibits the reaction [decamethrin results in increased neuron projection extension], in Cerebral Cortex, Neurons, Cells, Cultured (PMID 28943602)
- U 0126 inhibits the reaction [decamethrin results in increased neuron projection extension], in Cerebral Cortex, Neurons, Cells, Cultured (PMID 28943602)
- Curcumin inhibits the reaction [[decamethrin affects nitric oxide biosynthetic process] which results in increased abundance of Nitric Oxide], in Kidney (PMID 31454128)
- decamethrin affects nitric oxide biosynthetic process, in Kidney (PMID 31454128)
- [decamethrin affects nitric oxide biosynthetic process] which results in increased abundance of Nitric Oxide, in Kidney (PMID 31454128)
- decamethrin results in increased nitric oxide biosynthetic process, in Brain (PMID 25439240)
- [Sitagliptin Phosphate co-treated with Curcumin] inhibits the reaction [[decamethrin affects nitric oxide biosynthetic process] which results in increased abundance of Nitric Oxide], in Kidney (PMID 31454128)
- Sitagliptin Phosphate inhibits the reaction [[decamethrin affects nitric oxide biosynthetic process] which results in increased abundance of Nitric Oxide], in Kidney (PMID 31454128)
- Vitamin E inhibits the reaction [decamethrin results in increased nitric oxide biosynthetic process], in Brain (PMID 25439240)
- [cypermethrin co-treated with decamethrin co-treated with fenvalerate co-treated with cyhalothrin co-treated with Allethrins] affects nitric oxide metabolic process, in Testis (PMID 35678313)
- [cypermethrin co-treated with decamethrin co-treated with fenvalerate co-treated with cyhalothrin co-treated with Allethrins] affects nitric oxide metabolic process, in Prostate (PMID 35678313)
- [cypermethrin co-treated with decamethrin co-treated with fenvalerate co-treated with cyhalothrin co-treated with Allethrins] affects nitric oxide metabolic process, in Liver (PMID 35678313)
- [cypermethrin co-treated with decamethrin co-treated with fenvalerate co-treated with cyhalothrin co-treated with Allethrins] affects nitric oxide metabolic process, in Lung (PMID 35678313)
- [cypermethrin co-treated with decamethrin co-treated with fenvalerate co-treated with cyhalothrin co-treated with Allethrins] affects nitric oxide metabolic process, in Kidney (PMID 35678313)
- [[cypermethrin co-treated with decamethrin co-treated with fenvalerate co-treated with cyhalothrin co-treated with Allethrins] affects nitric oxide metabolic process] which results in increased abundance of Nitric Oxide, in Testis (PMID 35678313)
- [[cypermethrin co-treated with decamethrin co-treated with fenvalerate co-treated with cyhalothrin co-treated with Allethrins] affects nitric oxide metabolic process] which results in increased abundance of Nitric Oxide, in Prostate (PMID 35678313)
- [[cypermethrin co-treated with decamethrin co-treated with fenvalerate co-treated with cyhalothrin co-treated with Allethrins] affects nitric oxide metabolic process] which results in increased abundance of Nitric Oxide, in Liver (PMID 35678313)
- [[cypermethrin co-treated with decamethrin co-treated with fenvalerate co-treated with cyhalothrin co-treated with Allethrins] affects nitric oxide metabolic process] which results in increased abundance of Nitric Oxide, in Lung (PMID 35678313)
- [[cypermethrin co-treated with decamethrin co-treated with fenvalerate co-treated with cyhalothrin co-treated with Allethrins] affects nitric oxide metabolic process] which results in increased abundance of Nitric Oxide, in Kidney (PMID 35678313)
- [decamethrin co-treated with DEET] results in increased norepinephrine biosynthetic process, in Serum (PMID 30884102)
- [decamethrin co-treated with N,N-diethylphenylacetamide] results in increased norepinephrine biosynthetic process, in Serum (PMID 30884102)
- [decamethrin co-treated with rebemide] results in increased norepinephrine biosynthetic process, in Serum (PMID 30884102)
- decamethrin results in decreased norepinephrine biosynthetic process, in Hippocampus (PMID 30850843)
- decamethrin results in increased positive regulation of apoptotic DNA fragmentation, in Brain (PMID 26013673)
- Tea inhibits the reaction [decamethrin results in increased positive regulation of apoptotic DNA fragmentation], in Brain (PMID 26013673)
- afzelechin inhibits the reaction [decamethrin results in increased positive regulation of apoptotic process], in Liver (PMID 39971138)
- cinnamon oil, bark inhibits the reaction [decamethrin results in increased positive regulation of apoptotic process], in Brain, Neurons (PMID 33385678)
- decamethrin results in increased positive regulation of apoptotic process, in Testis, Germ Cells (PMID 25299849)
- decamethrin results in increased positive regulation of apoptotic process, in Brain, Neurons (PMID 33385678)
- decamethrin results in increased positive regulation of apoptotic process, in Liver (PMID 39971138)
- Histamine inhibits the reaction [decamethrin results in increased positive regulation of apoptotic process], in Testis, Germ Cells (PMID 25299849)
- quercetagetin inhibits the reaction [decamethrin results in increased positive regulation of apoptotic process], in Testis, Germ Cells (PMID 25299849)
- cinnamon oil, bark inhibits the reaction [decamethrin results in increased positive regulation of corticosterone secretion], in Brain (PMID 33385678)
- decamethrin results in increased positive regulation of corticosterone secretion, in Brain (PMID 33385678)
- cinnamon oil, bark inhibits the reaction [decamethrin results in increased positive regulation of defecation rhythm], in Digestive System (PMID 33385678)
- decamethrin results in increased positive regulation of defecation rhythm, in Digestive System (PMID 33385678)
- decamethrin results in increased positive regulation of endoplasmic reticulum stress-induced intrinsic apoptotic signaling pathway, in Hippocampus (PMID 25359175)
- afzelechin inhibits the reaction [decamethrin results in increased positive regulation of inflammatory response], in Liver (PMID 39971138)
- decamethrin results in increased positive regulation of inflammatory response, in Liver (PMID 39971138)
- afzelechin inhibits the reaction [decamethrin results in increased positive regulation of lipid catabolic process], in Liver (PMID 39971138)
- cinnamon oil, bark inhibits the reaction [decamethrin results in increased positive regulation of lipid catabolic process], in Brain (PMID 33385678)
- decamethrin results in increased positive regulation of lipid catabolic process, in Brain (PMID 33385678)
- decamethrin results in increased positive regulation of lipid catabolic process, in Liver (PMID 39971138)
- afzelechin inhibits the reaction [decamethrin results in increased positive regulation of necrotic cell death], in Liver (PMID 39971138)
- decamethrin results in increased positive regulation of necrotic cell death, in Liver (PMID 39971138)
- decamethrin results in increased positive regulation of nitric oxide biosynthetic process, in Brain (PMID 26013673)
- Tea inhibits the reaction [decamethrin results in increased positive regulation of nitric oxide biosynthetic process], in Brain (PMID 26013673)
- decamethrin results in increased positive regulation of oxidative stress-induced neuron death, in Brain, Neurons (PMID 26013673)
- Tea inhibits the reaction [decamethrin results in increased positive regulation of oxidative stress-induced neuron death], in Brain (PMID 26013673)
- afzelechin inhibits the reaction [decamethrin results in increased positive regulation of reactive oxygen species biosynthetic process], in Liver (PMID 39971138)
- decamethrin results in increased positive regulation of reactive oxygen species biosynthetic process, in Heart (PMID 25798648)
- decamethrin results in increased positive regulation of reactive oxygen species biosynthetic process, in Liver (PMID 39971138)
- Glutamine inhibits the reaction [decamethrin results in increased positive regulation of reactive oxygen species biosynthetic process], in Heart (PMID 25798648)
- decamethrin results in increased positive regulation of saliva secretion, in Salivary Glands (PMID 30395337)
- cinnamon oil, bark inhibits the reaction [decamethrin results in increased positive regulation of serotonin biosynthetic process], in Brain (PMID 33385678)
- decamethrin results in increased positive regulation of serotonin biosynthetic process, in Brain (PMID 33385678)
- decamethrin results in increased reactive oxygen species biosynthetic process, in PC12 Cells (PMID 26588882)
- decamethrin results in increased reactive oxygen species biosynthetic process, in Heart, Myofibroblasts, Cell Line (PMID 28987327)
- decamethrin affects regulation of cardiac conduction, in Heart (PMID 25798648)
- decamethrin results in increased regulation of endoplasmic reticulum stress-induced neuron intrinsic apoptotic signaling pathway, in Hippocampus (PMID 25359175)
- decamethrin affects regulation of mitochondrial membrane potential, in Cerebral Cortex (PMID 17304643)
- decamethrin affects regulation of mitochondrial membrane potential, in Hippocampus (PMID 17304643)
- [decamethrin co-treated with DEET] results in increased serotonin biosynthetic process, in Serum (PMID 30884102)
- [decamethrin co-treated with N,N-diethylphenylacetamide] results in increased serotonin biosynthetic process, in Serum (PMID 30884102)
- [decamethrin co-treated with rebemide] results in decreased serotonin biosynthetic process, in Serum (PMID 30884102)
- decamethrin results in decreased serotonin biosynthetic process, in Serum (PMID 30884102)
- [cypermethrin co-treated with decamethrin co-treated with fenvalerate co-treated with cyhalothrin co-treated with Allethrins] affects spermatogenesis, in Epididymis, Spermatozoa (PMID 34896426)
- decamethrin results in decreased spermatogenesis, in Testis (PMID 25299849)
- Histamine inhibits the reaction [decamethrin results in decreased spermatogenesis], in Testis (PMID 25299849)
- quercetagetin inhibits the reaction [decamethrin results in decreased spermatogenesis], in Testis (PMID 25299849)
- [cypermethrin co-treated with decamethrin co-treated with fenvalerate co-treated with cyhalothrin co-treated with Allethrins] results in decreased sperm capacitation, in Spermatozoa (PMID 33396045, 34896426)
- decamethrin results in decreased startle response, in Brain (PMID 30395337)
- decamethrin results in increased startle response (PMID 30850843)
- decamethrin results in increased superoxide anion generation, in Brain (PMID 28987327)
- decamethrin results in increased superoxide anion generation, in Liver (PMID 28987327)
- decamethrin results in increased superoxide anion generation, in Heart (PMID 28987327)
- Curcumin inhibits the reaction [decamethrin results in decreased superoxide dismutase activity], in Kidney (PMID 31454128)
- [cypermethrin co-treated with decamethrin co-treated with fenvalerate co-treated with cyhalothrin co-treated with Allethrins] results in increased superoxide dismutase activity, in Liver (PMID 35678313)
- [cypermethrin co-treated with decamethrin co-treated with fenvalerate co-treated with cyhalothrin co-treated with Allethrins] results in increased superoxide dismutase activity, in Kidney (PMID 35678313)
- [cypermethrin co-treated with decamethrin co-treated with fenvalerate co-treated with cyhalothrin co-treated with Allethrins] results in increased superoxide dismutase activity, in Prostate (PMID 35678313)
- decamethrin results in decreased superoxide dismutase activity, in Liver (PMID 28595958)
- decamethrin results in decreased superoxide dismutase activity, in Kidney (PMID 28595958, 31454128)
- decamethrin results in increased superoxide dismutase activity, in Liver (PMID 30884102)
- decamethrin results in increased superoxide dismutase activity, in Kidney (PMID 30884102)
- oleuropein inhibits the reaction [decamethrin results in decreased superoxide dismutase activity], in Liver (PMID 28595958)
- oleuropein inhibits the reaction [decamethrin results in decreased superoxide dismutase activity], in Kidney (PMID 28595958)
- Plant Extracts inhibits the reaction [decamethrin results in decreased superoxide dismutase activity], in Liver (PMID 28595958)
- Plant Extracts inhibits the reaction [decamethrin results in decreased superoxide dismutase activity], in Kidney (PMID 28595958)
- [Sitagliptin Phosphate co-treated with Curcumin] inhibits the reaction [decamethrin results in decreased superoxide dismutase activity], in Kidney (PMID 31454128)
- Sitagliptin Phosphate inhibits the reaction [decamethrin results in decreased superoxide dismutase activity], in Kidney (PMID 31454128)
- [2,3,5,6-tetrafluoro-4-methylbenzyl (Z)-(1RS)-cis-3-(2-chloro-3,3,3-trifluoroprop-1-enyl)-2,2-dimethylcyclopropanecarboxylate co-treated with bifenthrin co-treated with cypermethrin co-treated with decamethrin] affects temperature homeostasis, in Body Regions (PMID 30009846)
- [cypermethrin co-treated with decamethrin co-treated with fenvalerate co-treated with cyhalothrin co-treated with Allethrins] affects testosterone biosynthetic process, in Serum (PMID 34896426)
- [[cypermethrin co-treated with decamethrin co-treated with fenvalerate co-treated with cyhalothrin co-treated with Allethrins] affects testosterone biosynthetic process] which results in decreased abundance of Testosterone, in Serum (PMID 34896426)
- [[fenvalerate co-treated with Allethrins co-treated with cypermethrin co-treated with decamethrin co-treated with cyhalothrin] affects testosterone biosynthetic process] which results in decreased abundance of Testosterone, in Serum (PMID 36053783)
- [cypermethrin co-treated with decamethrin co-treated with fenvalerate co-treated with cyhalothrin co-treated with Allethrins] results in decreased testosterone dehydrogenase [NAD(P)] activity, in Testis (PMID 33396045)
- [cypermethrin co-treated with decamethrin co-treated with fenvalerate co-treated with cyhalothrin co-treated with Allethrins] affects triglyceride metabolic process, in Serum (PMID 33396045, 35678313)
- [[cypermethrin co-treated with decamethrin co-treated with fenvalerate co-treated with cyhalothrin co-treated with Allethrins] affects triglyceride metabolic process] which affects the abundance of Triglycerides, in Serum (PMID 35678313)
- [[cypermethrin co-treated with decamethrin co-treated with fenvalerate co-treated with cyhalothrin co-treated with Allethrins] affects triglyceride metabolic process] which results in increased abundance of Triglycerides, in Serum (PMID 33396045)
- Curcumin inhibits the reaction [[decamethrin affects urate biosynthetic process] which results in increased abundance of Uric Acid], in Serum (PMID 31454128)
- decamethrin affects urate biosynthetic process, in Serum (PMID 31454128)
- [decamethrin affects urate biosynthetic process] which results in increased abundance of Uric Acid, in Serum (PMID 31454128)
- [Sitagliptin Phosphate co-treated with Curcumin] inhibits the reaction [[decamethrin affects urate biosynthetic process] which results in increased abundance of Uric Acid], in Serum (PMID 31454128)
- Sitagliptin Phosphate inhibits the reaction [[decamethrin affects urate biosynthetic process] which results in increased abundance of Uric Acid], in Serum (PMID 31454128)
- decamethrin affects urate metabolic process, in Serum (PMID 28595958)
- oleuropein inhibits the reaction [decamethrin affects urate metabolic process], in Serum (PMID 28595958)
- Plant Extracts inhibits the reaction [decamethrin affects urate metabolic process], in Serum (PMID 28595958)
- Curcumin inhibits the reaction [[decamethrin affects urea cycle] which results in increased abundance of Urea], in Serum (PMID 31454128)
- decamethrin affects urea cycle, in Serum (PMID 31454128)
- [decamethrin affects urea cycle] which results in increased abundance of Urea, in Serum (PMID 31454128)
- [Sitagliptin Phosphate co-treated with Curcumin] inhibits the reaction [[decamethrin affects urea cycle] which results in increased abundance of Urea], in Serum (PMID 31454128)
- Sitagliptin Phosphate inhibits the reaction [[decamethrin affects urea cycle] which results in increased abundance of Urea], in Serum (PMID 31454128)
- decamethrin results in increased vacuole organization, in Liver, Hepatocytes, Cytoplasm (PMID 28595958)
- oleuropein inhibits the reaction [decamethrin results in increased vacuole organization], in Liver, Hepatocytes, Cytoplasm (PMID 28595958)
- Plant Extracts inhibits the reaction [decamethrin results in increased vacuole organization], in Liver, Hepatocytes, Cytoplasm (PMID 28595958)
